# NarP regulon

Organism: Yersinia pestis KIM
Source: RegPrecise 3
Regulator type: Transcription factor
Regulation mode: activator (repressor)
Size: 16 genes in 6 operons
Method: comparative genomics reconstruction; positions are relative to the first gene's start codon

Regulated operons:
Operon ccmA-ccmB-ccmC-ccmD-ccmE-ccmF-ccmG-ccmH-ccmH
  Site: TACCTCTATAAGGGTA at -112 (score 4.8)
  ccmA (y1567): ABC transporter involved in cytochrome c biogenesis, ATPase component CcmA
  ccmB (y1568): ABC transporter involved in cytochrome c biogenesis, CcmB subunit
  ccmC (y1569): Cytochrome c-type biogenesis protein CcmC, putative heme lyase for CcmE
  ccmD (y1570): Cytochrome c-type biogenesis protein CcmD, interacts with CcmCE
  ccmE (y1571): Cytochrome c-type biogenesis protein CcmE, heme chaperone
  ccmF (y1572): Cytochrome c heme lyase, subunit CcmF
  ccmG (y1573): Cytochrome c-type biogenesis protein CcmG/DsbE, thiol:disulfide oxidoreductase
  ccmH (y1574): Cytochrome c heme lyase, subunit CcmH
  ccmH (y1575): Cytochrome c heme lyase, subunit CcmH
Operon dnrN
  Site: TACCCACTTGGAGTTA at -108 (score 4.4)
  dnrN (y0652): Nitric oxide-dependent regulator DnrN
Operon adhE
  Site: TACCTAAGAATAGTTA at -260 (score 4)
  adhE (y2023): Alcohol dehydrogenase (EC 1.1.1.1); Acetaldehyde dehydrogenase (EC 1.2.1.10)
Operon ompW
  Site: TACTCATTTGTAGGTA at -43 (score 4.7)
  ompW (y2044): Outer membrane protein W precursor
Operon nirB-nirD
  Site: TACCACCTTAGAGGTA at -100 (score 4.5)
  nirB (y3945): Nitrite reductase large subunit (EC 1.7.1.4)
  nirD (y3944): Nitrite reductase small subunit (EC 1.7.1.4)
Operon napF-napD
  Site: TACTCATTATTCGGTA at -158 (score 4.3)
  napF (y1442): Periplasmic nitrate reductase, ferredoxin-type protein NapF
  napD (y1443): Periplasmic nitrate reductase component NapD

Biological process: Nitrate and nitrite respiration
Effector: Nitrate; Nitrite
Regulator family: LuxR
Regulator locus tag: y1441
Regulog: NarP - Enterobacteriales
